MNXR146602: L-tryptophan -tRNA(Trp) ligase (AMP-forming)

Reaction: diphosphate + AMP + L-Tryptophanyl-tRNA(Trp) = ATP + L-tryptophan + a tRNATrp
Not balanced or not checked.
Compounds:
- diphosphate (MNXM11; chebi:33019), HO7P2, charge -3, SMILES [H]OP(=O)([O-])OP(=O)([O-])[O-]
- AMP (MNXM728294; chebi:456215), C10H12N5O7P, charge -2, SMILES NC1=NC=NC2=C1N=CN2[C@@H]1O[C@H](COP(=O)([O-])[O-])[C@@H](O)[C@H]1O
- L-Tryptophanyl-tRNA(Trp) (MNXM741199; keggC:C03512), C31H39N7O17P2*2, charge 0, SMILES [*][C@@H]1O[C@H](CO)[C@@H](OP(=O)(O)OC[C@H]2O[C@@H]([*])[C@H](O)[C@@H]2OP(=O)(O)OC[C@H]2O[C@@H](N3C=NC4=C3N=CN=C4N)[C@H](OC(=O)[C@@H](N)CC3=CNC4=C3C=CC=C4)[C@@H]2O)[C@H]1O
- ATP (MNXM3; chebi:30616), C10H12N5O13P3, charge -4, SMILES NC1=NC=NC2=C1N=CN2[C@@H]1O[C@H](COP(=O)([O-])OP(=O)([O-])OP(=O)([O-])[O-])[C@@H](O)[C@H]1O
- L-tryptophan (MNXM741553; chebi:57912), C11H12N2O2, charge 0, SMILES [NH3+][C@@H](CC1=CNC2=C1C=CC=C2)C(=O)[O-]
- a tRNATrp (MNXM90755; metacycM:TRP-tRNAs), C28H34N11O21P3*, charge -3, SMILES [*]OP(=O)([O-])OC[C@H]1O[C@@H](N2C=CC(N)=NC2=O)[C@H](O)[C@@H]1OP(=O)([O-])OC[C@H]1O[C@@H](N2C=CC(N)=NC2=O)[C@H](O)[C@@H]1OP(=O)([O-])OC[C@H]1O[C@@H](N2C=NC3=C(N)N=CN=C32)[C@H](O)[C@@H]1O
EC numbers: 6.1.1.2 (tryptophan--tRNA ligase)

The same reaction in each source database:
- KEGG R03664 (L-tryptophan -tRNA(Trp) ligase (AMP-forming)): ATP + L-Tryptophan + tRNA(Trp) <=> AMP + Diphosphate + L-Tryptophanyl-tRNA(Trp)
